Kinetic measurements of one enzymatic reaction
Enterococcus faecalis: Acting on the CH-OH group of donors (EC 1.1). Source: Two forms of NAD-dependent D-mandelate dehydrogenase in Enterococcus faecalis IAM 10071 (PMID 11823242).
  forward direction; pH 7.5, 30 °C; concentration(NADH) 0.0001 M, Vmax/Km(alpha-Ketovaline) 30 katal M^-1 g^-1, Vmax 0.014 katal g^-1, Km(alpha-Ketovaline) 0.0005 M
  forward direction; pH 7.5, 30 °C; concentration(NADH) 0.0001 M, Km(alpha-Ketovaline) 0.00015 M, Vmax 0.005 katal g^-1, Vmax/Km(alpha-Ketovaline) 33.33 katal M^-1 g^-1
Lactobacillus delbrueckii subsp. bulgaricus: With NAD(+) or NADP(+) as acceptor (EC 1.1.1), hdhA (Q48534). Source: NAD(+)-dependent D-2-hydroxyisocaproate dehydrogenase of Lactobacillus delbrueckii subsp. bulgaricus. Gene cloning and enzyme characterization (PMID 7925358).
  forward direction; recombinant; pH 7.5, 25 °C; concentration(NADH) 0.0002 M, kcat/Km(alpha-Ketovaline) 750 M^-1 s^-1, kcat 15 s^-1, Km(alpha-Ketovaline) 0.02 M
Lactobacillus pentosus: D-lactate dehydrogenase (EC 1.1.1.28), P26298. Source: D-lactate dehydrogenase is a member of the D-isomer-specific 2-hydroxyacid dehydrogenase family. Cloning, sequencing, and expression in Escherichia coli of the D-lactate dehydrogenase gene of Lactobacillus plantarum (PMID 1840590).
  forward direction; recombinant; pH 7, 30 °C; Vmax 6.613e-05 mol s^-1 g^-1, concentration(NADH) 0.00012 M, Km(alpha-Ketovaline) 0.046 M

Reaction: NADH + H+ + alpha-Ketovaline <-> NAD+ + 2-Hydroxyisovalerate (SABIO-RK)
MetaNetX Reaction: MNXR134092